Effects of early diabetes on inner retinal neurons
The effects of early diabetes on inner retinal neurons. Erika D. Eggers, et al. Vis Neurosci. ;37:E006-E006. PMC7503216, F4

Changes in inner retinal signaling in early diabetes. The strongest early deficits in diabetes have been shown in the rod pathway that starts with the rod photoreceptor (R) that releases glutamate onto the rod bipolar cell (RBC). Diabetes causes reductions in GABAergic inhibition (GABA AC, red arrow) onto the rod bipolar cell. This also causes an increase in the glutamatergic output from rod bipolar cells onto their output neurons AII (AII) and A17 (not shown) amacrine cells. Ganglion cell (GC) spontaneous activity and excitability is also increased, likely through inputs from the rod pathway. Additionally, dopamine levels from dopaminergic amacrine cells (DA) are decreased in the diabetic retina, leading to functional deficits.
